1,6-anhydro-N-acetylmuramate degradation in Shewanella woodyi (strain ATCC 51908 / MS32)

Class: Amino-sugar metabolism

Member: Anhydro-N-acetylmuramic acid kinase, gene anmK (Swoo_1210), UniProt B1KI25, EC 2.7.1.170
  1,6-anhydro-N-acetyl-beta-muramate + ATP + H2O = N-acetyl-D-muramate 6-phosphate + ADP + H(+) [RHEA:24952]
  Function: Catalyzes the specific phosphorylation of 1,6-anhydro-N-acetylmuramic acid (anhMurNAc) with the simultaneous cleavage of the 1,6-anhydro ring, generating MurNAc-6-P. Is required for the utilization of anhMurNAc either imported from the medium or derived from its own cell wall murein, and thus plays a role in cell wall recycling.
  Evidence for the pathway: by sequence model
